SARS-CoV-2 enters into the host cell via binding with the cellular receptor ACE-2
Coronaviruses pathogenesis, comorbidities and multi-organ damage – A review. Kaviyarasi Renu, et al. Life Sci. 2020 Aug 15;255:117839-117839. PMC7243768, F2

SARS-CoV-2 enters into the host cell via binding with the cellular receptor ACE-2. It undergoes the fusion with the joining of the plasma membrane and the virus. Then it undergoes the process of the proteolytic cleavage; further, it will undergo replication and lead to the formation of the proteins. This process activates the signaling pathway, such as the NF-kB pathway, via TRIF. The interaction between the cells and the virus activates many cytokine storms. On the other hand, once the virus enters into the cell, the antigen present in that would undergo the antigen presentation cells (APC); further, this stimulates the humoral and cellular immunity. COVID-19 infects the macrophage cells, which presents to the T cell, further, which leads to the activation, differentiation of T-cells, along with the production of cytokines. This shows the negative action on the activation of CD8 T cells. Thus the mediator produced by the CD8+ T cells clears the infection of SARS-CoV. Upon COVID-19 infection, there is a reduced CD4+ and CD8+ cell level, further increasing the cytokine level in the cells, which triggers the inflammation. This mediates the production of the cytokine storm via secreting chemokine and cytokines such as IL-1β, IL-6, TNF-α, IL-8, IL-21, CCL2, CCL3, CCL5, CXCL10, TNF-β, and MCP-1 and triggers the tissue injury. On the other hand, based on the weight of the protein of SARS-CoV2, there is an activation of Th1/Th17 (boosts immune system) when the spike protein is >70 kDa. In case of the Th2 (anti-inflammatory) is activated by the majority of the protein with <70 kDa, then the activation of the B-cell receptor, which causes activation-induced cell death such as apoptosis and lymphopenia which is by releasing IL-10, shifting of Th1 to Th2 immune response, suppression of the immune system and further leads to the COVID-19 sepsis. The role of IL-4 has not been elucidated yet. It remains unanswerable upon COVID-19 condition with the mechanism of Th2 and Th1/Th17.

Candidate Homo sapiens genes, from OCR of the figure and alias matching: CXCL10, APC, TRAF3, IRAK4, TRAF6, TIRAP
